YGR122W (SGD:S000003354)
GO-CAM causal activity model. Organism: Saccharomyces cerevisiae S288C.

Annotated activities:
- YGR122W acts in nuclear-transcribed mRNA catabolic process, non-stop decay [mutant phenotype: PMID 17660569]
- YGR122W has no recorded molecular function [no data found: GO_REF:0000015]
- YGR122W acts in negative regulation of transcription by RNA polymerase II [mutant phenotype: PMID 16024810]
Other statements:
- YGR122W (located in cytoplasm) [high throughput direct assay: PMID 14562095]
- YGR122W (located in nucleus) [high throughput direct assay: PMID 22842922]
- YGR122W (located in plasma membrane) [high throughput direct assay: PMID 22842922]